Level of organisation: Cellular
Cell type: hepatocyte
Organ: liver
Component: process positive regulation of fatty acid transport (GO:2000193), object fatty acid (CHEBI:35366), action increased
Upstream events: Up Regulation, CD36
Downstream events: Accumulation, Triglyceride
Taxa (evidence): Vertebrates (high)
Life stages: Adult (high), Juvenile (moderate)
Sex: Unspecific (high)

Name: Increase, Fatty acid influx
Key event 115, AOP-Wiki

Part of:
- LXR activation leading to hepatic steatosis (AOP 34, as key event)
- Pregnane X Receptor (PXR) activation leads to liver steatosis (AOP 517, as key event)

How it works:
Fat influx to the liver is usually increased under condition like obesity. Free fatty acids (FFA) increase in blood leads to an increase of FFA uptake in the liver. Especially the long chain fatty acids (LCFAs) are translocated across the plasma membrane, reassembled to triglycerides and stored in lipid droplets causing hepatic steatosis [1].
CD36 has consistently been shown to be expressed at the plasma membrane and to enhance LCFA uptake upon over-expression [2], [3].

How it is measured or detected:
Increases in fatty acid influx are generally measured by increases in triglycerides, fatty acids, cholesterols, and similar compounds in cells. In addition, assessment is generally made for plasma membrane stability and/or gene expression increases with genes associated with influx, to associate the increase in fatty acid compounds with influx rather than other pathways (ex. synthesis).
Concentrations of triglycerides, cholesterols, fatty acids, and related compounds are measured biochemically to assess levels in control versus potentially affected individuals; common techniques include high throughput enzymatic analyses, analytical ultracentrifuging, gradient gel electrophoresis, Nuclear Magnetic Resonance, lipidomics, and other direct assessment techniques (Schaefer et al. 2016; Yang and Han 2016). Analysis is often performed to look at gene expression levels to see which pathway(s) have increased expression levels, to attribute plausibility to changes in influx, eflux, synthesis, and/or breakdown pathways (Nguyen et al. 2008; Mellor et al. 2016, Aguayo-Orozco et al. 2018). Assessment of cellular components including mitochondria and membrane integrity can also be used as evidence of alteration of normal function within cells.

Taxonomic applicability:
Life Stage: Older individuals are more likely to manifest this key event (adults > juveniles) due to increased opportunity to increase fatty acid influx.
Sex: Applies to both males and females.
Taxonomic: Appears to be present broadly in vertebrates, with most representative studies in mammals (humans, lab mice, lab rats).

References:
- ↑ Amacher 2011 - Amacher D.E., The mechanistic basis for the induction of hepatic steatosis by
xenobiotics, Expert Opinion on Drug Metabolism and Toxicology, 7 (No 8), 949-965,
2011
- ↑ Baranowski 2008 - Baranowski, Biological role of liver X receptors, Journal of Physiology and
Pharmacology, 59 (Suppl 7), 31–55, 2008
- ↑ Su & Abumrad 2009 - Su X., Abumrad N.A., Cellular fatty acid uptake: a pathway under construction. Trends
Endocrinol. Metab., 20 (No 2), 72-77, 2009
Aguayo-Orozco, A.A., Bois, F.Y., Brunak, S., and Taboureau, O. 2018. Analysis of Time-Series Gene Expression Data to Explore Mechanisms of Chemical-Induced Hepatic Steatosis Toxicity. Frontiers in Genetics 9(Article 396): 1-15.
Mellor, C.L., Steinmetz, F.P., and Cronin, T.D. 2016. The identification of nuclear receptors associated with hepatic steatosis to develop and extend adverse outcome pathways. Critical Reviews in Toxicology, 46(2): 138-152.
Nguyen, P., Leray, V., Diez, M., Serisier, S., Le Bloc’h, J., Siliart, B., and Dumon, H. 2008. Liver lipid metabolism. Journal of Animal Physiology and Animal Nutrition 92: 272–283.
Schaefer EJ, Tsunoda F, Diffenderfer M, Polisecki, E., Thai, N., and Astalos, B. The Measurement of Lipids, Lipoproteins, Apolipoproteins, Fatty Acids, and Sterols, and Next Generation Sequencing for the Diagnosis and Treatment of Lipid Disorders. [Updated 2016 Mar 29]. In: Feingold KR, Anawalt B, Blackman MR, et al., editors. Endotext [Internet]. South Dartmouth (MA): MDText.com, Inc.; 2000-. Available from: https://www.ncbi.nlm.nih.gov/books/NBK355892/
Yang, K. and Han, X. 2016. Lipidomics: Techniques, applications, and outcomes related to biomedical sciences. Trends in Biochemical Sciences 2016 November ; 41(11): 954–969.
NOTE: Italics symbolize edits from John Frisch